Putative Transporters in Streptomyces coelicolor A3(2)
Subsystem of Sco-GEM, a genome-scale metabolic model of Streptomyces coelicolor A3(2). It holds 1 reaction and 1 gene.
The model file names no subsystems; reactions are grouped by the subsystem or pathway that their identifiers have in BiGG, VMH, KEGG or MetaCyc, so a group may be only a fragment of its pathway.

reaction | equation | compartment | EC | gene rule | PMID
GLCRt2r: D-glucarate transport via proton symport, reversible | D-Glucarate [extracellular] + H+ [extracellular] <=> D-Glucarate [cytoplasm] + H+ [cytoplasm] | several | - | SCC77.08c [SCO2541] | -